magnesium protoporphyrin IX methyltransferase
Rhea reaction RHEA:17809

Enzyme classification: EC 2.1.1.11, magnesium protoporphyrin IX methyltransferase
Equation: Mg-protoporphyrin IX + S-adenosyl-L-methionine = Mg-protoporphyrin IX 13-monomethyl ester + S-adenosyl-L-homocysteine
Left side:
- Mg-protoporphyrin IX [magnesium protoporphyrin(2−)]: CHEBI:60492; formula C34H30MgN4O4, charge -2; SMILES C=CC1=C(C)C2=Cc3c(C=C)c(C)c4n3[Mg-2]35n6c(c(C)c(CCC(=O)[O-])c6=CC6=[N+]3C(=C4)C(C)=C6CCC(=O)[O-])=CC1=[N+]25
- S-adenosyl-L-methionine [S-adenosyl-L-methionine zwitterion]: CHEBI:59789; formula C15H23N6O5S, charge 1; SMILES C[S+](CC[C@H]([NH3+])C(=O)[O-])C[C@H]1O[C@@H](n2cnc3c(N)ncnc32)[C@H](O)[C@@H]1O
Right side:
- Mg-protoporphyrin IX 13-monomethyl ester [magnesium protoporphyrin 13-monomethyl ester(1−)]: CHEBI:60491; formula C35H33MgN4O4, charge -1; SMILES C=CC1=C(C)C2=[N+]3C1=Cc1c(C)c(CCC(=O)OC)c4n1[Mg-2]31n3c(c(C)c(C=C)c3=C2)=CC2=[N+]1C(=C4)C(CCC(=O)[O-])=C2C
- S-adenosyl-L-homocysteine [S-adenosyl-L-homocysteine zwitterion]: CHEBI:57856; formula C14H20N6O5S, charge 0; SMILES Nc1ncnc2c1ncn2[C@@H]1O[C@H](CSCC[C@H]([NH3+])C(=O)[O-])[C@@H](O)[C@H]1O
Reaction SMILES (left to right): C=CC1=C(C)/C2=C/C3=C(C=C)C(C)=C4/C=C5/C(C)=C(CCC(=O)[O-])C6=[N+]5[Mg-2]5(N43)N3C(=C6)C(CCC(=O)[O-])=C(C)/C3=C/C1=[N+]25.C[S+](CC[C@H]([NH3+])C(=O)[O-])C[C@H]1O[C@@H](N2C=NC3=C2N=CN=C3N)[C@H](O)[C@@H]1O>>C=CC1=C(C)/C2=C/C3=[N+]4C(=CC5=C(CCC(=O)OC)C(C)=C6/C=C7/C(C=C)=C(C)C8=[N+]7[Mg-2]4(N56)N2/C1=C\8)C(CCC(=O)[O-])=C3C.NC1=NC=NC2=C1N=CN2[C@@H]1O[C@H](CSCC[C@H]([NH3+])C(=O)[O-])[C@@H](O)[C@H]1O
Status: approved, chemically balanced.
Gene Ontology function: GO:0046406 magnesium protoporphyrin IX methyltransferase activity
Cross-references: MetaCyc RXN-MG-PROTOPORPHYRIN-METHYLESTER-SYN; KEGG R04237

Enzymes curated in Swiss-Prot (3 proteins, 3 organisms):
- Arabidopsis thaliana (Mouse-ear cress): CHLM, Magnesium protoporphyrin IX methyltransferase, chloroplastic (Q9SW18; experimental; PMID:11784318)
- Rhodobacter capsulatus (Rhodopseudomonas capsulata): bchM, Magnesium-protoporphyrin O-methyltransferase (P26236; by sequence model)
- Synechocystis sp. (strain ATCC 27184 / PCC 6803 / Kazusa): chlM, Magnesium-protoporphyrin O-methyltransferase (Q55467; by sequence model)

Literature: PMID:8071204, PMID:7925960, PMID:12489983
